Dibenzthion
KEGG compound C12767
Also called: Sulbentine

## Properties
  Formula: C17H18N2S2
  Exact mass: 314.0911
  Mol weight: 314.47

## Comment
  Same as: D01335

## Cross-references
  CAS: 350-12-9
  PubChem: 583156
  NIKKAJI: J5.690A
